Complex: High-throughput cluster 155
Organism: Saccharomyces cerevisiae S288C
Source: YHTP2008, clusters from affinity purification and mass spectrometry

Subunits:
1. AKR1
2. GPA1
3. STE4

Related known complex: Pheromone response pathway complex